Drug: Fosnetupitant and palonosetron hydrochloride
KEGG drug D10572
Also called: Netupitant and palonosetron hydrochloride; Akynzeo (TN)

Properties:
  Component: (Netupitant | Fosnetupitant), (Palonocetron hydrochloride | Palonosetron)

Efficacy:
  Anti-emetic

Metabolism:
  Enzyme: CYP3A4; CYP2C9, CYP2D6

Class:
  Metabolizing enzyme substrate
  DG01642  CYP2C9 substrate
  DG01644  CYP2D6 substrate
  DG01633  CYP3A/CYP3A4 substrate
  DG02913  CYP3A4 substrate

Classification:
  Anatomical Therapeutic Chemical (ATC) classification > A ALIMENTARY TRACT AND METABOLISM > A04 ANTIEMETICS AND ANTINAUSEANTS > A04A ANTIEMETICS AND ANTINAUSEANTS > A04AA Serotonin (5HT3) antagonists > A04AA55 Palonosetron, combinations
  USP drug classification > Antiemetics > Emetogenic Therapy Adjuncts > Fosnetupitant/ Palonosetron
  USP drug classification > Antiemetics > Emetogenic Therapy Adjuncts > Netupitant/ Palonosetron
  Drug groups > Metabolizing enzyme substrate > DG01642  CYP2C9 substrate
  Drug groups > Metabolizing enzyme substrate > DG01644  CYP2D6 substrate
  Drug groups > Metabolizing enzyme substrate > DG01633  CYP3A/CYP3A4 substrate > DG02913  CYP3A4 substrate
  New drug approvals in the USA [br08319.html] > New molecular entities and new therapeutic biological products
  New drug approvals in Europe [br08329.html] > European public assessment reports (EPAR) authorised medicine
  New drug approvals in the USA, Europe and Japan [br08328.html] > Approval dates by FDA, EMA and PMDA
  Drug metabolizing enzymes and transporters [br08309.html] > Drug metabolizing enzymes

Comment:
  Netupitant is metabolized by CYP3A4 with some contribution from CYP2C9 and CYP2D6.
  ATC code: A04AA55

Cross-references:
  PubChem: 254741534
  ChEBI: 85154
